Regulon: PerR regulon
Organism: Lactobacillus brevis ATCC 367
Source: RegPrecise 3
Regulator type: Transcription factor
Regulation mode: repressor
Size: 7 genes in 6 operons
Method: comparative genomics reconstruction; positions are relative to the first gene's start codon
Biological process: Manganese homeostasis; Oxidative stress response; Iron homeostasis
Effector: Iron ion, (Fe2+); Manganese ion, (Mn2+); Hydrogen peroxide
Regulator family: FUR
Regulator locus tag: LVIS_1882
Regulog: PerR - Lactobacillaceae

Regulated operons:
Operon ahpC
  Site: TTAGAATCATTCTTG at -82 (score 4.9)
  ahpC (LVIS_0086): Alkyl hydroperoxide reductase protein C (EC 1.6.4.-)
Operon ycnB
  Site: TAAGAATATTTCTAA at -39 (score 5.2)
  ycnB (LVIS_1917): Predicted permease
Operon pcl2-pcl1
  Site: TAAGAATTATTCTAA at -98 (score 5.6)
  pcl2 (LVIS_1881): Predicted membrane protein
  pcl1 (LVIS_1880): Predicted membrane protein
Operon npr
  Site: TTAGAATGATTCTAA at -90 (score 5.9)
  npr (LVIS_B09): NADH peroxidase (EC 1.11.1.1)
Operon cadA
  Site: CAATAATTGTTATAA at -52 (score 4.6)
  cadA (LVIS_0392): Predicted cation-transporting ATP-ase
Operon perR
  Site: TTAGAATAATTCTTA at -186 (score 5.5)
  perR (LVIS_1882): Peroxide stress response transcriptional regulator PerR, Fur family
